Iridodial glucoside
KEGG compound C11670

Properties
- Formula: C16H26O7
- Exact mass: 330.1679
- Mol weight: 330.37

Classification
- Lipids > PR  Prenol lipids > PR01 Isoprenoids > PR0102 C10 isoprenoids (monoterpenes) > PR010207 Iridoid, 10-alkyliridoid and secoiridoid monoterpenoids
- Glycosides > O-glycosides > Iridoid glycosides

Cross-references
- PubChem: 13835
- LIPIDMAPS: LMPR0102070035
- NIKKAJI: J1.245.582H
